ITGB3BP
Type: protein
Organism: Homo sapiens
Identifier: Q13352
Protein name: Centromere protein R

Curated causal relations that act on it:
PAK1 (Serine/threonine-protein kinase PAK 1) up-regulates ITGB3BP by phosphorylation at Ser28 (SKITRKKsVITYSPT).
  Evidence (PMID 18521086; Homo sapiens, breast cancer cell): Serine 28 phosphorylation of nrif3 confers its co-activator function for estrogen receptor-alpha transactivation. p21-activated protein kinase 1 (pak1) phosphorylates eralpha at ser305 and this modification is important in eralpha transactivation function.